Bidirectional interplay between RT and ICI: proposed mechanisms of mutual sensitization
Precision immunotherapy for head and neck cancer: therapeutic combinations, biomarker strategies, and translational challenges. Kohei Okuyama, et al. Mol Cancer. 2026;25(NA). PMC13130509, F3

Bidirectional interplay between RT and ICI: proposed mechanisms of mutual sensitization. Conceptual illustration summarizing how RT and ICI reciprocally modulate the TME and influence therapeutic responsiveness. RT induces immunogenic cell death, releasing DAMPs and TAAs that activate dendritic cells and prime CD8⁺ T cells. RT additionally enhances type I IFN signaling, upregulates PD-L1 expression, and normalizes tumor vasculature, thereby facilitating immune-cell recruitment and proliferation—mechanisms proposed to contribute to ICI sensitization. The RT-induced accumulation of cytosolic dsDNA activates the cGAS–STING pathway, leading to cGAMP production, IRF3/NF-κB activation, and downstream induction of type I IFN and inflammatory cytokines, further amplifying innate and adaptive antitumor immunity. Conversely, ICI enhances radiosensitivity by reinvigorating exhausted CD8⁺ T cells, augmenting IFN-γ and TNF-α signaling, and sustaining post-RT cytotoxic activity within both irradiated and distant lesions (abscopal effects). These bidirectional, partially overlapping mechanisms remain incompletely understood, underscoring the need for biomarker-guided RT–ICI combination strategies and optimized sequencing to achieve durable therapeutic synergy

Automatic matches of the figure's words to Homo sapiens gene names (unchecked): IRF3, IRF7, TNF
